SUV39H1 phosphorylation by CDK2 inhibits its localization to heterochromatin (Human).
GO-CAM causal activity model. Organism: Homo sapiens.
Gene products: CBX5, CDK2, SUV39H1

Steps, upstream to downstream:
1. cyclin-dependent protein serine/threonine kinase activity, enabled by CDK2 [direct assay: PMID 24728993]
   input: SUV39H1 [PMID 24728993]
   part of: negative regulation of protein localization to chromatin (part of regulation of heterochromatin organization) [PMID 24728993]
   directly negatively regulates (-) step 2 (SUV39H1 histone H3K9 trimethyltransferase activity) [direct assay: PMID 24728993]

2. histone H3K9 trimethyltransferase activity, enabled by SUV39H1 [direct assay: PMID 10949293]
   occurs in: heterochromatin [PMID 10671371]
   part of: heterochromatin organization [PMID 11242053]
   provides input for step 3 (CBX5 histone H3K9me2/3 reader activity) [direct assay: PMID 10949293]

3. histone H3K9me2/3 reader activity, enabled by CBX5 [direct assay: PMID 19783980, PMID 21029866]
   occurs in: heterochromatin [PMID 40440427]
   part of: heterochromatin formation [PMID 19783980]